Endothelin signaling pathway

Organism: multiple species (generic pathway)
Source: PANTHER Pathway P00019

Outcomes:
- mitogenesis: regulated by: ERK {active}
- smooth muscle cell contraction: activators (+): PKA {active}
- vaso-relaxation: activators (+): PGI2
- vaso-relaxation: activators (+): PKG {active}

Steps (the source gives no order; links and order are inferred where one step's product is used by another):

Step 1. Truncation
Equation: Pre-pro ET1-4 => Pro ET1-4 + ?
Catalysed by: signal peptidase
Where:
  Pre-pro ET1-4: family of Homo sapiens EDN1, EDN2; Bos taurus EDN2, EDN1; Canis lupus familiaris EDN1; Macaca mulatta EDN2; Mus musculus Edn1, Edn2; Pan troglodytes EDN1; Rattus norvegicus Edn2, Edn1
  Pro ET1-4: family of Homo sapiens EDN1, EDN2; Bos taurus EDN2, EDN1; Canis lupus familiaris EDN1; Macaca mulatta EDN2; Mus musculus Edn1, Edn2; Pan troglodytes EDN1; Rattus norvegicus Edn2, Edn1
  signal peptidase: family of Homo sapiens SEC11C, SEC11A; Arabidopsis thaliana At1g52600, At3g15710; Bos taurus SEC11C, SEC11A; Caenorhabditis briggsae A0AAE9IXP9; Caenorhabditis elegans sec-11; Canis lupus familiaris SEC11C; Drosophila melanogaster twr; Macaca mulatta SEC11C, SEC11A; Mus musculus Sec11a, Sec11c; Pan troglodytes SEC11A; Rattus norvegicus Sec11c, Sec11a; Saccharomyces cerevisiae S288C SEC11; Schizosaccharomyces pombe 972h- sec11
Next: step 2

Step 2. Truncation
Equation: Pro ET1-4 => Big ET1-4 + ?
Catalysed by: furin
Where:
  Big ET1-4: family of Homo sapiens EDN2, EDN1, EDN3; Bos taurus EDN2; Danio rerio edn1; Macaca mulatta EDN3, EDN2; Mus musculus Edn2, Edn1, Edn3; Pan troglodytes EDN2, EDN1, EDN3; Rattus norvegicus Edn2, Edn3, Edn1
  furin: family of Homo sapiens PCSK1, FURIN; Bos taurus FURIN, PCSK1; Canis lupus familiaris FURIN, PCSK1; Drosophila melanogaster Fur1, Fur2; Gallus gallus FURIN; Macaca mulatta FURIN; Mus musculus Pcsk1, Furin; Pan troglodytes FURIN, PCSK1; Rattus norvegicus Furin, Pcsk1; Xenopus tropicalis furin
Next: step 3

Step 3. Truncation
Equation: Big ET1-4 => ET1-4 {active} + ?
Catalysed by: ECE1-3
Where:
  ET1-4: family of Homo sapiens EDN2, EDN1; Bos taurus EDN1, EDN2; Canis lupus familiaris EDN1; Danio rerio edn1; Macaca mulatta EDN3, EDN2; Mus musculus Edn2, Edn1, Edn3; Pan troglodytes EDN1, EDN3; Rattus norvegicus Edn2, Edn3, Edn1
  ECE1-3: family of Homo sapiens ECEL1, ECE1, ECE2; Anopheles gambiae 1278166; Bos taurus ECEL1, ECE1; Caenorhabditis elegans nep-26, nep-9, nep-21, nep-20; Canis lupus familiaris ECE1, ECEL1; Drosophila melanogaster Nep3, Nep7, Nepl12, Nepl3; Macaca mulatta ECE1, LOC702851; Mus musculus Ecel1, Eef1ece2, Ece1; Pan troglodytes ECEL1, ECE1; Rattus norvegicus Ecel1, Ece2, Ece1
Next: step 4

Step 4. Heterodimer association
Equation: ET1-4 {active} + Complex (ET-RA/B_endsub/Gs) [cytoplasm] => Gs {active} [cytoplasm] + Complex (ET-RA/B_endsub/ET1-4) {active} [cytoplasm]
Where:
  Complex (ET-RA/B_endsub/Gs) = complex of Gs, ET-RA/B
  Gs: family of Homo sapiens GNAS, GNAL; Caenorhabditis elegans gsa-1; Drosophila melanogaster Galphas; Gallus gallus GNAL; Macaca mulatta LOC694289; Monodelphis domestica GNAL; Mus musculus Gnal, Gnas; Pan troglodytes GNAS; Rattus norvegicus Gnas
  ET-RA/B: family of Homo sapiens EDNRA, EDNRB; Bos taurus EDNRB, EDNRA; Canis lupus familiaris EDNRA; Danio rerio A0AB32TTH1; Gallus gallus EDNRB2, EDNRA; Macaca mulatta EDNRA; Monodelphis domestica EDNRA; Mus musculus Ednra, Ednrb; Ornithorhynchus anatinus EDNRA; Pan troglodytes EDNRA; Rattus norvegicus Ednra
  Complex (ET-RA/B_endsub/ET1-4) {active} = complex of ET-RA/B, ET1-4 {active}
Next: step 24, step 17, step 5, step 27

Step 5. State transition
Equation: Gq => Gq {active}
Compartment: cytoplasm
Catalysed by: Complex (ET-RA/B_endsub/ET1-4) {active}
Where:
  Gq: family of Homo sapiens GNA11, GNAQ, GNA14; Bos taurus GNA14, GNAQ, GNA11; Caenorhabditis elegans egl-30; Danio rerio gna11b, gnaq; Gallus gallus RCJMB04_23b22; Macaca mulatta GNA14, GNA11; Monodelphis domestica LOC100011567, LOC100011605, GNA11; Mus musculus Gna11, Gnaq, Gna14; Pan troglodytes GNA14, GNAQ; Rattus norvegicus Gna11, Gna14
Next: step 6

Step 6. State transition
Equation: PLCbeta => PLCbeta {active}
Compartment: cytoplasm
Catalysed by: Gq {active}
Where:
  PLCbeta: family of Homo sapiens PLCB4, PLCB2, PLCB1, PLCB3; Anopheles gambiae AGAP001936, AGAP009115; Bos taurus PLCB1; Caenorhabditis elegans egl-8, plc-2; Canis lupus familiaris PLCB4, PLCB2, PLCB1, PLCB3; Drosophila melanogaster norpA, Plc21C; Gallus gallus PLCB4; Macaca mulatta PLCB4, PLCB1, PLCB3, PLCB2; Monodelphis domestica PLCB1, A0A5F8GMA6; Mus musculus Plcb3, Plcb2, Plcb4, Plcb1; Ornithorhynchus anatinus PLCB1; Pan troglodytes PLCB3, PLCB2, PLCB4, PLCB1; Rattus norvegicus Plcb3, Plcb2, Plcb4, Plcb1
Next: step 7

Step 7. Dissociation
Equation: PIP2 => DAG + IP3
Compartment: cytoplasm
Catalysed by: PLCbeta {active}
Next: step 8, step 15

Step 8. State transition
Equation: PKC => PKC {active}
Compartment: cytoplasm
Regulated by: Ca2+ | DAG
Where:
  PKC: family of Homo sapiens PRKCZ, PRKCD, PRKCH, PRKCQ, PRKCG, PRKCE, PRKCA, PRKCI, PRKCB; Anopheles gambiae AGAP012252, AGAP002748; Bos taurus PRKCQ, PRKCE, PRKCG, PRKCB, PRKCH, PRKCZ; Caenorhabditis briggsae A0AAE9D595; Caenorhabditis elegans pkc-3, tpa-1, pkc-1; Candida albicans SC5314 PKC1; Canis lupus familiaris PRKCZ, PRKCD, PRKCH, PRKCQ; Danio rerio prkcbb, prkcda, prkchb, prkcba, prkci; Drosophila melanogaster inaC, Pkc53E; Gallus gallus PRKCI, PRKCD, PRKCZ; Macaca mulatta PRKCE, PRKCA, PRKCQ, PRKCG, PRKCB; Monodelphis domestica A0A5F8GDI8, F6RA79; Mus musculus Prkcd, Prkcq, Prkcg, Prkcb, Prkce, Prkca, Prkci, Prkcz, Prkch; Neurospora crassa OR74A NCU06544; Pan troglodytes PRKCB, PRKCE, PRKCH, PRKCI, PRKCA; Rattus norvegicus Prkcq, Prkch, Prkcg, Prkci, Prkcd, Prkcz; Saccharomyces cerevisiae S288C PKC1; Schizosaccharomyces pombe 972h- pck1, pck2; Xenopus tropicalis prkcb
Next: step 9

Step 9. State transition
Equation: Raf-1 => Raf-1 {active}
Compartment: cytoplasm
Catalysed by: PKC {active}
Where:
  Raf-1: family of Homo sapiens ARAF, RAF1; Caenorhabditis elegans lin-45; Canis lupus familiaris ARAF, RAF1; Drosophila melanogaster Raf; Gallus gallus RAF1; Macaca mulatta RAF1, ARAF; Monodelphis domestica F7BRK5; Mus musculus Araf, Raf1; Pan troglodytes RAF1; Rattus norvegicus Araf, Raf1
Next: step 10

Step 10. State transition
Equation: MEK => MEK {active}
Compartment: cytoplasm
Catalysed by: Raf-1 {active}
Where:
  MEK: family of Homo sapiens MAP2K1, MAP2K2; Bos taurus MAP2K1; Caenorhabditis elegans mek-2; Canis lupus familiaris MAP2K2; Drosophila melanogaster Dsor1; Gallus gallus MAP2K2; Macaca mulatta MAP2K1; Monodelphis domestica MAP2K1; Mus musculus Map2k1, Map2k2; Pan troglodytes MAP2K1, MAP2K2; Rattus norvegicus Map2k2, Map2k1
Next: step 11

Step 11. State transition
Equation: ERK => ERK {active}
Compartment: cytoplasm
Catalysed by: MEK {active}
Where:
  ERK: family of Homo sapiens MAPK1, MAPK3; Arabidopsis thaliana MPK13, MPK2, MPK14, MPK6, MPK7, MPK1, MPK10, MPK3, MPK11, MPK4; Aspergillus nidulans FGSC A4 mpkB; Bos taurus MAPK3; Caenorhabditis elegans mpk-1; Candida albicans SC5314 CEK1; Canis lupus familiaris MAPK1, A0A8I3NHW4; Chlamydomonas reinhardtii CHLRE_01g010000v5; Danio rerio mapk3, mapk1; Macaca mulatta MAPK1, MAPK3; Monodelphis domestica MAPK1, F7E823, MAPK3; Mus musculus Mapk1, Mapk3; Mycosarcoma maydis UMAG_03305; Neurospora crassa OR74A mak-2; Oryza sativa Japonica Group MPK1, MPK4, MPK5, MPK3; Pan troglodytes MAPK1, MAPK3; Parastagonospora nodorum SN15 A0A7U2HYS4; Rattus norvegicus Mapk1, Mapk3; Saccharomyces cerevisiae S288C FUS3, KSS1; Schizosaccharomyces pombe 972h- spk1; Sclerotinia sclerotiorum 1980 UF-70 SS1G_11866
Next: step 12, mitogenesis

Step 12. State transition
Equation: cPLA2 => cPLA2 {active}
Compartment: cytoplasm
Catalysed by: ERK {active}
Regulated by: Ca2+
Where:
  cPLA2: family of Homo sapiens PLA2G4A; Bos taurus PLA2G4A; Canis lupus familiaris PLA2G4A; Danio rerio pla2g4aa; Gallus gallus PLA2G4A; Macaca mulatta PLA2G4A; Monodelphis domestica F7CBU9; Mus musculus Pla2g4a; Ornithorhynchus anatinus PLA2G4A; Pan troglodytes PLA2G4A; Rattus norvegicus Pla2g4a
Next: step 13

Step 13. Dissociation
Equation: GPL => AA + LPL
Compartment: cytoplasm
Catalysed by: cPLA2 {active}
Next: step 14

Step 14. State transition
Equation: AA => PGI2
Compartment: cytoplasm
Catalysed by: COX-2
Where:
  COX-2: family of Homo sapiens PTGS2; Bos taurus PTGS2; Canis lupus familiaris PTGS2; Danio rerio ptgs2b, ptgs2a; Gallus gallus PTGS2; Macaca mulatta PTGS2; Mus musculus Ptgs2; Pan troglodytes PTGS2; Rattus norvegicus Ptgs2
Next: vaso-relaxation

Step 15. State transition
Equation: IP3 R => IP3 R {active}
Compartment: endoplasmic reticulum
Regulated by: IP3 [cytoplasm]
Where:
  IP3 R: family of Homo sapiens ITPR1, ITPR2, ITPR3; Anopheles gambiae AGAP006475; Bos taurus ITPR1, ITPR2, ITPR3; Caenorhabditis briggsae A0AAE9EWW3; Caenorhabditis elegans itr-1; Canis lupus familiaris ITPR3; Drosophila melanogaster Itpr; Gallus gallus ITPR1, ITPR2; Macaca mulatta ITPR2, ITPR1; Monodelphis domestica A0A5F8H1Y0, ITPR2, F6VQP7; Mus musculus Itpr1, Itpr3, Itpr2; Pan troglodytes ITPR1, ITPR2, ITPR3; Rattus norvegicus Itpr2, Itpr1, Itpr3; Xenopus tropicalis itpr1
Next: step 16

Step 16. Transport
Equation: Ca2+ [endoplasmic reticulum] => Ca2+ [cytoplasm]
Activators (+): IP3 R {active} [endoplasmic reticulum]

Step 17. State transition
Equation: PI3 K => PI3 K {active}
Compartment: cytoplasm
Catalysed by: Gs {active}
Next: step 18

Step 18. State transition
Equation: Akt => Akt {active}
Compartment: cytoplasm
Catalysed by: PI3 K {active}
Where:
  Akt: family of Homo sapiens AKT2, AKT1, AKT3; Anopheles gambiae 1269396; Bos taurus AKT2, AKT3, AKT1; Caenorhabditis elegans akt-2, akt-1; Canis lupus familiaris AKT3; Danio rerio akt2, akt3b; Drosophila melanogaster Akt; Gallus gallus AKT1; Macaca mulatta AKT3, AKT1; Monodelphis domestica AKT3, AKT1; Mus musculus Akt3, Akt2, Akt1; Pan troglodytes AKT2, AKT3; Rattus norvegicus Akt1, Akt2
Next: step 19

Step 19. State transition
Equation: eNOS => eNOS {active}
Compartment: cytoplasm
Catalysed by: Akt {active}
Where:
  eNOS: family of Homo sapiens NOS3; Bos taurus NOS3; Canis lupus familiaris NOS3; Macaca mulatta NOS3; Monodelphis domestica NOS3; Mus musculus Nos3; Pan troglodytes NOS3; Rattus norvegicus Nos3
Next: step 20

Step 20. Dissociation
Equation: L-Arg => L-Cit + NO
Compartment: cytoplasm
Catalysed by: eNOS {active}
Next: step 21

Step 21. State transition
Equation: Guanylate cyclase => Guanylate cyclase {active}
Compartment: cytoplasm
Regulated by: NO
Where:
  Guanylate cyclase: family of Homo sapiens GUCY1A1, GUCY1B1, GUCY1A2; Caenorhabditis elegans gcy-28, gcy-32, gcy-9, gcy-36; Macaca mulatta GUCY1A2, GUCY1B1, GUCY1A1; Mus musculus Gucy1a1, Gucy1b1, Gucy1a2; Pan troglodytes GUCY1A2, GUCY1A1, GUCY1B1; Rattus norvegicus Gucy1a1, Gucy1a2, Gucy1b2, Gucy1b1
Next: step 22

Step 22. State transition
Equation: GTP => cGMP
Compartment: cytoplasm
Catalysed by: Guanylate cyclase {active}
Next: step 23

Step 23. State transition
Equation: PKG => PKG {active}
Compartment: cytoplasm
Catalysed by: cGMP
Where:
  PKG: family of Homo sapiens PRKG1, PRKG2; Bos taurus PRKG1; Caenorhabditis elegans egl-4, pkg-2; Canis lupus familiaris PRKG2; Danio rerio prkg1b; Drosophila melanogaster for, Pkg21D; Macaca mulatta PRKG2, PRKG1; Monodelphis domestica PRKG2; Mus musculus Prkg1, Prkg2; Pan troglodytes PRKG2, PRKG1; Plasmodium falciparum 3D7 PKG; Rattus norvegicus Prkg2
Next: vaso-relaxation

Step 24. State transition
Equation: Adenylate cyclase => Adenylate cyclase {active}
Compartment: cytoplasm
Catalysed by: Gs {active}
Where:
  Adenylate cyclase: family of Homo sapiens ADCY5, ADCY10, ADCY1, ADCY9, ADCY8, ADCY4, ADCY6, ADCY2, ADCY7, ADCY3; Anopheles gambiae AGAP002262, AGAP009315; Bos taurus ADCY1, ADCY3, ADCY8, ADCY9, ADCY6, ADCY5, ADCY7, ADCY2; Caenorhabditis briggsae A0AAE9EGT5; Caenorhabditis elegans acy-1, acy-2; Canis lupus familiaris ADCY9, ADCY8, ADCY6, ADCY3; Dictyostelium discoideum acgA; Drosophila melanogaster ACXC, CG32301, Ac78C, CG30344, CG15890, CG32305, ACXD, ACXA, Ac76E, CG30345, rut, CG15553, Ac3, ACXE, ACXB, CG8046, CG31321, Ac13E; Gallus gallus ADCY9; Macaca mulatta ADCY3, ADCY10, ADCY2, ADCY6, ADCY7, ADCY8, ADCY1; Monodelphis domestica ADCY2, ADCY8; Mus musculus Adcy3, Adcy7, Adcy1, Adcy4, Adcy10, Adcy2, Adcy9, Adcy6, Adcy5, Adcy8; Mycobacterium tuberculosis H37Rv cya; Ornithorhynchus anatinus ADCY2; Pan troglodytes ADCY3, ADCY9, ADCY1, ADCY8, ADCY7, ADCY4, ADCY10; Rattus norvegicus Adcy6, Adcy2, Adcy10, Adcy4, Adcy8, Adcy3, Adcy5, Adcy1, Adcy7
Next: step 25

Step 25. State transition
Equation: ATP => cAMP
Compartment: cytoplasm
Catalysed by: Adenylate cyclase {active}
Next: step 26

Step 26. State transition
Equation: PKA => PKA {active}
Compartment: cytoplasm
Activators (+): cAMP
Where:
  PKA: family of Homo sapiens PRKAR1A, PRKACB, PRKAR2B, PRKACA, PRKACG, PRKAR1B, PRKAR2A; Anopheles gambiae AGAP001384, AGAP004940; Aspergillus nidulans FGSC A4 pkaR; Bos taurus PRKAR1A, PRKAR2B, PRKACA, PRKAR2A, PRKACB; Caenorhabditis elegans kin-1, kin-2; Candida albicans SC5314 BCY1; Canis lupus familiaris PRKACA, PRKAR2A, PRKAR2B; Cryptococcus deneoformans JEC21 CNA05510; Danio rerio prkar1ab, prkar1aa, prkar2ab, prkacab, prkacbb, prkar1b; Dictyostelium discoideum pkaC, pkaR; Drosophila melanogaster Pka-R1, Pka-R2, Pka-C3, Pka-C1; Gallus gallus PRKAR1B, PRKAR1A; Leishmania major LMJF_35_4010, LMJF_15_1200, PKAC1, LMJF_35_3960; Leptospira interrogans serovar Lai str. 56601 LA_1929; Macaca mulatta PRKAR2A, PRKAR1A, PRKAR2B, PRKACB, PRKACG; Monodelphis domestica PRKACA, F6R7N8; Mus musculus Prkar1a, Prkaca, Prkar2a, Prkar2b, Prkar1b, Prkacb; Mycosarcoma maydis PKAR; Neurospora crassa OR74A mcb; Pan troglodytes PRKAR1A, PRKACG, PRKACA, PRKACB, PRKAR2B, PRKAR2A; Plasmodium falciparum 3D7 Q7KQK0; Rattus norvegicus Prkacb, Prkaca, Prkar2a, Prkar2b; Saccharomyces cerevisiae S288C BCY1; Schizosaccharomyces pombe 972h- cgs1; Trypanosoma brucei brucei TREU927 Tb11.02.2210
Next: smooth muscle cell contraction

Step 27. State transition
Equation: NSCC => NSCC {active}
Compartment: cytoplasm
Regulated by: Complex (ET-RA/B_endsub/ET1-4) {active}
Next: step 28

Step 28. Transport
Equation: Ca2+ => Ca2+ [cytoplasm]
Activators (+): NSCC {active} [cytoplasm]
Inhibited by: Ca2+ [cytoplasm]

Members (67): ADCY1, ADCY10, ADCY2, ADCY3, ADCY4, ADCY5, ADCY6, ADCY7, ADCY8, ADCY9, AKT1, AKT2, AKT3, ARAF, ECE1, ECE2, ECEL1, EDN1, EDN2, EDN3, EDNRA, EDNRB, FURIN, GNA11, GNA14, GNAL, GNAQ, GNAS, GUCY1A1, GUCY1A2, GUCY1B1, ITPR1, ITPR2, ITPR3, MAP2K1, MAP2K2, MAPK1, MAPK3, NOS3, PCSK1, PLA2G4A, PLCB1, PLCB2, PLCB3, PLCB4, PRKACA, PRKACB, PRKACG, PRKAR1A, PRKAR1B, PRKAR2A, PRKAR2B, PRKCA, PRKCB, PRKCD, PRKCE, PRKCG, PRKCH, PRKCI, PRKCQ, PRKCZ, PRKG1, PRKG2, PTGS2, RAF1, SEC11A, SEC11C